Causal activity model. Organism: Saccharomyces cerevisiae S288C.

1. ubiquitin ligase activator activity, enabled by PEX12 [direct assay: PMID 35768507]
   input: PEX10 [PMID 35768507]
   occurs in: peroxisomal membrane [PMID 35768507]
   part of: protein polyubiquitination (part of proteasome-mediated ubiquitin-dependent protein catabolic process) [PMID 35768507]
   directly positively regulates (+) step 2 (PEX10 ubiquitin protein ligase activity) [direct assay: PMID 35768507]

2. ubiquitin protein ligase activity, enabled by PEX10 [direct assay: PMID 35768507]
   input: PEX5 [PMID 35768507]
   occurs in: peroxisomal membrane [PMID 35768507]
   part of: protein polyubiquitination (part of proteasome-mediated ubiquitin-dependent protein catabolic process (part of protein quality control for misfolded or incompletely synthesized proteins)) [PMID 35768507]

Gene products: PEX10, PEX12, PEX5

Model: Quality control leading to polyubiquitination and degradation of PEX5 receptor by PEX10 and PEX12 when PEX5 recycling is compromised (S.cerevisiae)